Organism: Vibrio atlanticus (strain LGP32) (Vibrio splendidus (strain Mel32))

Regulator: Arginine repressor, gene argR (VS_0357), UniProt B7VIC9
  Location: Cytoplasm
  Function: Regulates arginine biosynthesis genes.

Sub-pathway: L-ornithine from N(2)-acetyl-L-ornithine (linear)
Step 1 of 1: Acetylornithine deacetylase, gene argE (VS_2889), UniProt B7VLL4, EC 3.5.1.16
  N(2)-acetyl-L-ornithine + H2O = L-ornithine + acetate [RHEA:15941]
  Cofactors: Zn(2+), Co(2+), glutathione
  Location: Cytoplasm
  Evidence for the pathway: by sequence model

Sub-pathway: N(2)-acetyl-L-ornithine from L-glutamate
Step 1 of 4: Amino-acid acetyltransferase, gene argA (VS_0678), UniProt B7VJZ6, EC 2.3.1.1
  L-glutamate + acetyl-CoA = N-acetyl-L-glutamate + CoA + H(+) [RHEA:24292]
  Location: Cytoplasm
  Evidence for the pathway: by sequence model

Pathway: L-arginine biosynthesis (amino-acid biosynthesis) in Vibrio atlanticus (strain LGP32) (Vibrio splendidus (strain Mel32)).
